Organism: Bacillus cereus (strain AH187)

Sub-pathway: L-isoleucine from 2-oxobutanoate
Step 3 of 4: Dihydroxy-acid dehydratase, gene ilvD (BCAH187_A1969), UniProt B7HMM7, EC 4.2.1.9
  (2R)-2,3-dihydroxy-3-methylbutanoate => 3-methyl-2-oxobutanoate + H2O [RHEA:24809]
  (2R,3R)-2,3-dihydroxy-3-methylpentanoate => (S)-3-methyl-2-oxopentanoate + H2O [RHEA:27694]
  Cofactors: [2Fe-2S] cluster, Mg(2+)
  Evidence for the pathway: by sequence model

Pathway: L-isoleucine biosynthesis (amino-acid biosynthesis) in Bacillus cereus (strain AH187).
